SCF(TIR1) ubiquitin ligase complex, variant CUL2-RBX1A-ASK8
Organism: Arabidopsis thaliana
Complex Portal accession: CPX-1564
Also called: CRL1 complex; Cullin-RING Ligase 1 complex; Cullin-RING ubiquitin Ligase 1 complex; Cullin-Really Interesting New Gene E3 Ligase 1; Cullin-RING E3 ubiquitin ligase 1; SCF-TIR1 ubiquitin-ligase complex
Assembly: Heterotetramer

SCF-TIR1 is a member of the SCF (Skp1-Cullin-F-box) E3 ubiquitin ligase family, which catalyse the last step of ubiquitination cascade, promoting transfer of ubiquitin from an E2 enzyme to form a covalent bond with a substrate lysine. It perceives auxin signal and degrades Aux/IAA transcription repressors.

Properties: CUL2 is elongated and functions as a scaffold in the complex. ASK8 binds to the N-terminal region of CUL2 and acts as an adapter recruiting the F-box protein TIR1 which binds to indole-3-acetic acid (IAA) and the substrate, Aux/IAA transcription repressors. RBX1A binds to the C-terminal cullin-homology domain of CUL2 and recruits E2 enzyme. The leucine-rich repeat domain of TIR1 contains an inositol hexakisphosphate co-factor and recognizes auxin and the Aux/IAA polypeptide substrate through a single surface pocket. Anchored to the base of the TIR1 pocket, auxin binds to a partially promiscuous site. Docked on top of auxin, the Aux/IAA substrate peptide occupies the rest of the TIR1 pocket and completely encloses the hormone-binding site. By filling in a hydrophobic cavity at the protein interface, auxin enhances the TIR1-substrate interactions by acting as a molecular glue.

Gene Ontology: response to auxin (GO:0009733); SCF ubiquitin ligase complex (GO:0019005); auxin-activated signaling pathway (GO:0009734)

Components:
myo-inositol hexakisphosphate (CHEBI:17401), 1 copy
zinc(2+) (CHEBI:29105), 3 copies
TIR1 (Protein TRANSPORT INHIBITOR RESPONSE 1, UniProt Q570C0), 1 copy
RBX1A (RING-box protein 1a, UniProt Q940X7), 1 copy
ASK8 (SKP1-like protein 8, UniProt Q9LSY1), 1 copy
CUL2 (Cullin-2, UniProt Q9SRZ0), 1 copy

Ligands: indole-3-acetic acid (IAA) (CHEBI:16411)
EC: 2.3.2.27
Evidence: biological system reconstruction evidence based on inference from background scientific knowledge used in manual assertion (ECO:0005547)
References: PMID 17410169, PMID 21554755